Relations of Homo sapiens UPP2 in HumanCyc, through Pathway Commons
Pathway Commons derived these pairs by rule from the database's reactions. Any PMIDs belong to those reactions, and may not test the pair.

UPP2 catalyses a step that precedes the step catalysed by PGM2 [PMID 12849978, 17804405]; PUS3 [PMID 12849978]; PUS7 [PMID 12849978]; TRUB1 [PMID 12849978].